A mathematical model

Component interface
  Y = X * Keq / (1 + Keq)

This is A Model of Phosphofructokinase and Glycolytic Oscillations in the Pancreatic Beta-cell (CellML model, repository biosimulations/biosimulations-physiome).

Publication: PMID 12829470

This is an import for the model "westermark_2003_1.1.cellml". It is used to define a reoccuring structure within the model and may be used for multiple equations in the model. This file is known to run only in OpenCell in conjunction with the base file.